Reaction: L-Serine + Tetrahydropteroyl penta-L-glutamate <-> H2O + Glycine + 5,10-Methylenetetrahydropteroyl penta-L-glutamate (SABIO-RK)
MetaNetX Reaction: MNXR172819

Arabidopsis thaliana: glycine hydroxymethyltransferase (EC 2.1.2.1), SHM3 (Q94JQ3). Source: One-carbon metabolism in plants: characterization of a plastid serine hydroxymethyltransferase (PMID 20518745).
  L-Serine + Tetrahydropteroyl penta-L-glutamate => H2O + Glycine + 5,10-Methylenetetrahydropteroyl penta-L-glutamate; rate law Uncompetitive substrate inhibition; recombinant; pH 8.5, 30 °C; kcat 3.5 ± 0.4 s^-1, concentration(Tetrahydropteroyl penta-L-glutamate) 3e-07 to 0.00096 M, Km(Tetrahydropteroyl penta-L-glutamate) 6.4e-07 ± 7e-08 M, kcat/Km(Tetrahydropteroyl penta-L-glutamate) 5.47e+06 ± 8.7e+05 M^-1 s^-1, concentration(L-Serine) 0.0025 M, Ki(Tetrahydropteroyl penta-L-glutamate) 1.33e-05 ± 2.2e-06 M